Possible Homo sapiens genes, matched automatically to the figure's text: LDLR, ABCG1, FAS, SCAP

Caption: Sterol regulatory element-binding protein (SREBPs) mediate the uptake, efflux, and storage of cholesterol. (A) Extracellular cholesterol is carried by low density lipoprotein (LDL) and binds to LDL receptors (LDLR) on the cell surface. After binding, cholesterol is transported to the cells and decomposed by the lysosome into intracellular cholesterol. (B) Intracellular cholesterol binds to the sterol transporter ATP binding cassette subfamily A member 1 (ABCA1)/ATP binding cassette subfamily G member 1 (ABCG1) and is transferred to the extracellular space to complete the uptake and discharge of cholesterol. miR-33 which is embedded in introns of, and co-transcribed with SREBPs can inhibit the expression of ABCA1 and ABCG1, thus inhibiting the reversal of cholesterol. (C) Excess cholesterol in the cells binds to SREBP-mediated fatty acids and esterifies them into cholesterol esters to avoid the negative regulation of cholesterol. These measures provide a large amount of energy and nutrients and protection for tumor cell proliferation.
Paper: Role of the Sterol Regulatory Element Binding Protein Pathway in Tumorigenesis. Tao Jiang, et al. Front Oncol. 2020;10:1788. PMC7506081, FIGURE 2
Pathway figure: Sterol regulatory element-binding protein (SREBPs) mediate the uptake, efflux, and storage of cholesterol
